HIV elongation arrest and recovery

Organism: Homo sapiens
Source: Reactome R-HSA-167287

RNA Pol II arrest is believed to be a result of irreversible backsliding of the enzyme by ~7-14 nucleotides. TFIIS reactivates arrested RNA Pol II by promoting the excision of nascent transcript ~7-14 nucleotides upstream of the 3' end.

Part of: Transcription of the HIV genome

Steps in order:

Step 1. 7-14 nt. Backtracking of Pol II complex on the HIV-1 template leading to elongation arrest
Equation: HIV-1 processive elongation complex → HIV-1 arrested processive elongation complex
Compartment: nucleoplasm
RNA Pol II arrest is believed to be a result of irreversible backsliding of the enzyme by ~7-14 nucleotides. It is suggested that, arrest leads to extrusion of displaced transcripts 3'-end through the small pore near the Mg2+ ion. Pol II arrest may lead to abortive termination of elongation due to irreversible trapping of the 3'-end of the displaced transcript in the pore (reviewed by Shilatifard et al., 2003).
Where:
  HIV-1 processive elongation complex = complex of NTP(4-), Elongating HIV-1 transcript in processive Pol II mediated elongation, ELL, FACT complex, CTDP1, TCEA1, Elongin Complex, NELF complex, RNA Polymerase II holoenzyme complex (hyperphosphorylated):TFIIF complex, DSIF complex, P-TEFb complex
  NTP(4-) = nucleoside 5'-triphoshate(4-)
  FACT complex = complex of SUPT16H, SSRP1
  Elongin Complex = complex of Elongin B:C complex, Elongin A
  Elongin B:C complex = complex of EloB, EloC
  Elongin A = any of EloA, TCEB3B (ELOA2)
  NELF complex = complex of NELFB, NELFA, NELFE, NELFCD
  RNA Polymerase II holoenzyme complex (hyperphosphorylated):TFIIF complex = complex of p-POLR2, TFIIF
  p-POLR2 = complex of POLR2J, POLR2G, POLR2H, POLR2E, POLR2L, POLR2B, POLR2K, POLR2I, POLR2D, p-S2,S5(CTD)-POLR2A, POLR2F, POLR2C
  p-S2,S5(CTD)-POLR2A: with O-phospho-L-serine at 1843, O-phospho-L-serine at 1847, O-phospho-L-serine at 1850, O-phospho-L-serine at 1857, O-phospho-L-serine at 1861, O-phospho-L-serine at 1864, O-phospho-L-serine at 1868, O-phospho-L-serine at 1871, O-phospho-L-serine at 1875, O-phospho-L-serine at 1878, O-phospho-L-serine at 1882, O-phospho-L-serine at 1889, O-phospho-L-serine at 1892, O-phospho-L-serine at 1896, O-phospho-L-serine at 1899, O-phospho-L-serine at 1906, O-phospho-L-serine at 1910, O-phospho-L-serine at 1913, O-phospho-L-serine at 1917, O-phospho-L-serine at 1920, O-phospho-L-serine at 1924, O-phospho-L-serine at 1927, O-phospho-L-serine at 1931, O-phospho-L-serine at 1934
  TFIIF = complex of GTF2F2, GTF2F1
  DSIF complex = complex of SUPT4H1, p-SUPT5H
  p-SUPT5H: with phosphorylated residue
  P-TEFb complex = complex of CDK9, CCNT1,CCNT2,CCNK
  CCNT1,CCNT2,CCNK = any of CCNK, CCNT1, CCNT2
  HIV-1 arrested processive elongation complex = complex of NTP(4-), Elongating HIV-1 transcript in processive Pol II mediated elongation, ELL, FACT complex, CTDP1, TCEA1, Elongin Complex, NELF complex, RNA Polymerase II holoenzyme complex (hyperphosphorylated):TFIIF complex, DSIF complex, P-TEFb complex
References, PMID: 12676794
Follows, from another pathway: Limited elongation of the HIV-1 transcript (in Abortive elongation of HIV-1 transcript in the absence of Tat)
Leads to: step 2, step 3

Step 2. TFIIS-mediated recovery of HIV-1 elongation from arrest
Equation: HIV-1 arrested processive elongation complex → HIV-1 processive elongation complex
Compartment: nucleoplasm
TFIIS reactivates arrested RNA Pol II directly interacting with the enzyme resulting in endonucleolytic excision of nascent transcript ~7-14 nucleotides upstream of the 3' end. This reaction is catalyzed by the catalytic site and results in the generation of a new 3'-OH terminus that could be used for re-extension from the correctly base paired site (reviewed by Shilatifard et al., 2003).
References, PMID: 12676794

Step 3. Abortive termination of HIV-1 elongation after arrest
Equation: HIV-1 arrested processive elongation complex → HIV-1 aborted elongation complex after arrest
Compartment: nucleoplasm
At the beginning of this reaction, 1 molecule of 'HIV-1 arrested processive elongation complex' is present. At the end of this reaction, 1 molecule of 'HIV-1 aborted elongation complex after arrest' is present.
This reaction takes place in the 'nucleus'.
Where:
  HIV-1 aborted elongation complex after arrest = complex of p-POLR2, TFIIF, Elongating HIV-1 transcript in processive Pol II mediated elongation, ELL, FACT complex, CTDP1, TCEA1, Elongin Complex, NELF complex, DSIF complex, P-TEFb complex
References, PMID: 12676794

Participating genes (33): CCNK, CCNT1, CCNT2, CDK9, CTDP1, ELL, ELOA, ELOA2, ELOB, ELOC, GTF2F1, GTF2F2, NELFA, NELFB, NELFCD, NELFE, POLR2A, POLR2B, POLR2C, POLR2D, POLR2E, POLR2F, POLR2G, POLR2H, POLR2I, POLR2J, POLR2K, POLR2L, SSRP1, SUPT16H, SUPT4H1, SUPT5H, TCEA1